Organism: Homo sapiens
Assembly: Heterodecamer

Components:
the complex Transmembrane tumor necrosis factor complex (CPX-8931), 1 copy
TNFRSF1B processed chain (Tumor necrosis factor receptor superfamily member 1B, UniProt P20333-PRO_0000034548), 3 copies
TRAF2 (TNF receptor-associated factor 2, UniProt Q12933), 3 copies
BIRC3 (Baculoviral IAP repeat-containing protein 3, UniProt Q13489), 1 copy

All protein subunits: BIRC3, TNF, TNFRSF1B, TRAF2
Evidence: biological system reconstruction evidence based on inference from background scientific knowledge used in manual assertion (ECO:0005547)
References: PMID 21081755, PMID 33495445, PMID 32671059, PMID 34712661, PMID 33324405, PMID 36380021, PMID 32518229, PMID 33495441, PMID 30755793, PMID 29725328

Complex: mTNF-TNR1B receptor-ligand core complex, BIRC3 variant
Complex Portal accession: CPX-25727
Also called: Tumour necrosis factor ligand superfamily member 2 (TNF-a) receptor complex; TNFA-CD120b complex; TNF-alpha ligand-receptor-2 complex; Cachectin ligand-receptor complex; TNFA-TNFR2-BIRC3-TRAP3 complex

A membrane-bound tumor necrosis factor-receptor signaling complex formed on the binding of the membrane-bound form of the pro-inflammatory cytokine, tumour necrosis factor (mTNF, CPX-8931). TNFRSF1B is similar in its extracellular structure to TNFRSF1A (P19438) at the mTNF and sTNF binding sites, but it lacks the death domain found in TNFRSF1A. Instead, TNFRSF1B containss a TNF receptor associated factor (TRAF) binding site. mNF-stimulated TNFRSF1B complexes recruit TRAF2-BIRC2/3, reducing their availability for triggering MAP3K14/NIK (Q99558) degradation. As a result, NIK accumulates and drives NF-kappa-B signaling. Aggregation of the TNF-TNFR2 complexes brings two or more TRAF2-BIRC2/3 complexes into proximity, enabling BIRC2/3 transactivation of their E3 ligase activity resulting in Lys-63-ubiquitination of TRAF2. This generates docking sites for classical NF-kappa-B signaling-stimulating kinases. TNFA is a key regulator of T regulatory cells, mainly secreted by macrophages, T helper 1 and natural killer cells, and while TNFRSF1A is ubiquitously expressed, TNFRSF1B is mainly expressed by immune cells, neurons and endothelial cells.

Properties: The rigid proline-rich stalk of mTNF renders it the preferred binding partner of TNFRSF1B. Binding mTNF alters the organization of TNFRSF1B monomers in such a way that inhibits its ability to bind sTNF. TNFRSF1B and TNFRSF1A are expressed as pre-assembled trimers and share a similar structural arrangement with an N-terminal extracellular domain composed of four cysteine-rich domains and an alpha-helical transmembrane domain but differ in their cytoplasmic domain significantly, with TNFRSF1B lacking the DD present in TNFRSF1A.

Gene Ontology: tumor necrosis factor receptor activity (GO:0005031); tumor necrosis factor-mediated signaling pathway (GO:0033209); tumor necrosis factor binding (GO:0043120); plasma membrane (GO:0005886); inflammatory response (GO:0006954); tumor necrosis factor receptor superfamily complex (GO:0002947)